BIN1 (Homo sapiens): relations recorded in PhosphoSitePlus

BIN1 has its phosphorylation controlled by CDK2 [PMID 21983960, 23312004, 25159151, 27251275, 27281782, 31065832]; CDK5 [PMID 21983960, 23312004, 25159151, 27251275, 27281782, 31065832].